PATJ: pathway-derived functional interactions
Reactome functional interaction network. Organism: Homo sapiens.

- PATJ is functionally linked, without direction, to [same complex, shared input] CRB3.
- PATJ is inhibited by (-) [inhibition, same complex, shared input] PALS1.